MNXR110455: 13-dihydrodaunorubicin,NADPH:oxygen oxidoreductase (13-hydroxylating)

Reaction: 2 H(+) (MNXM1) + O2 (MNXM735438) + NADPH (MNXM738702) + (13S)-13-dihydrodaunorubicin (MNXM738764) = NADP(+) (MNXM5) + daunorubicin (MNXM734767) + 2 H2O (WATER)
Mass and charge balanced.
Compounds:
- H(+) (MNXM1; mnx:PROTON), H, charge 1, SMILES [H+]
- O2 (MNXM735438; chebi:15379), O2, charge 0, SMILES O=O
- NADPH (MNXM738702; chebi:57783), C21H26N7O17P3, charge -4, SMILES NC(=O)C1=CN([C@@H]2O[C@H](COP(=O)([O-])OP(=O)([O-])OC[C@H]3O[C@@H](N4C=NC5=C4N=CN=C5N)[C@H](OP(=O)([O-])[O-])[C@@H]3O)[C@@H](O)[C@H]2O)C=CC1
- (13S)-13-dihydrodaunorubicin (MNXM738764; chebi:31031), C27H31NO10, charge 0, SMILES COC1=C2C(=O)C3=C(O)C4=C(C[C@@](O)([C@H](C)O)C[C@@H]4O[C@H]4C[C@H](N)[C@H](O)[C@H](C)O4)C(O)=C3C(=O)C2=CC=C1
- NADP(+) (MNXM5; chebi:58349), C21H25N7O17P3, charge -3, SMILES NC(=O)C1=CC=C[N+]([C@@H]2O[C@H](COP(=O)([O-])OP(=O)([O-])OC[C@H]3O[C@@H](N4C=NC5=C4N=CN=C5N)[C@H](OP(=O)([O-])[O-])[C@@H]3O)[C@@H](O)[C@H]2O)=C1
- daunorubicin (MNXM734767; chebi:64677), C27H30NO10, charge 1, SMILES COC1=C2C(=O)C3=C(O)C4=C(C[C@@](O)(C(C)=O)C[C@@H]4O[C@H]4C[C@H]([NH3+])[C@H](O)[C@H](C)O4)C(O)=C3C(=O)C2=CC=C1
- H2O (WATER; mnx:WATER), H2O, charge 0, SMILES [H]O[H]
EC numbers: 1.14.13.181 (13-deoxydaunorubicin hydroxylase)

The same reaction in each source database:
- KEGG R06689 (13-dihydrodaunorubicin,NADPH:oxygen oxidoreductase (13-hydroxylating)): 13-Dihydrodaunorubicin + NADPH + H+ + Oxygen <=> Daunorubicin + NADP+ + 2 H2O
- MetaCyc RXN-14830: 13-dihydrodaunorubicin + NADPH + H+ + dioxygen => daunorubicin + NADP+ + 2 H2O
- Rhea 37847: 13-dihydrodaunorubicin + NADPH + O2 + H(+) = daunorubicin + NADP(+) + 2 H2O
- ModelSEED rxn39754 (13-dihydrodaunorubicin,NADPH:oxygen oxidoreductase (13-hydroxylating)): NADPH + O2 + H+ + 13-Dihydrodaunorubicin = 2 H2O + NADP + Daunomycin
